Alterations in DNA methylation patterns as a source of cancer progression traits
Epigenetic determinants of metastasis. Saroor A. Patel, et al. Mol Oncol. 2017 Jan;11(1):79-96. PMC5423227, F1

Alterations in DNA methylation patterns as a source of cancer progression traits. (A) Loss of DNA methylation expands the HIF2A tumour‐initiating pathway output in renal cell carcinoma (RCC) to promote metastasis. In the presence of oxygen, HIF2A is normally targeted for proteosomal degradation, but in VHL mutant RCC cells HIF2A is constitutively expressed and it drives tumorigenesis. DNA demethylation in metastatic cells increases the HIF2A pathway target gene spectrum to include pro‐metastatic CYTIP expression. (B) Melanocyte lineage factor MITF signalling output is expanded through DNA demethylation in support of metastatic progression in melanoma. MITF drives differentiation/pigmentation and proliferation/survival in melanocyte and melanoma cells. Loss of DNA methylation allows MITF to bind additional gene promoters and induce expression of metastasis‐promoting TBC1D16. (C) Metabolic alterations can induce global alterations in DNA methylation. In glioblastoma, IDH1/2 mutants produce the oncometabolite 2‐hydroxyglutarate (2‐HG) which inhibits the activity of TET enzymes. TETs normally mediate demethylation of DNA by converting 5‐methylcytocine (5mC) to 5‐hydroxymethylcytosine (5hmC). Thus, the accumulation of 2‐HG leads to increased DNA methylation resulting in the global CpG island hypermethylator phenotype (CIMP). This can lead to tumour suppressor silencing or loss of the binding of methylation sensitive DNA‐binding factors such as CTCF. CTCF functions as an insulator protein that demarcates chromatin domains. In glioblastoma, CIMP‐induced loss of CTCF binding can allow aberrant PDFGRA activation. Thus, unspecific large‐scale alterations in DNA methylation can result in specific cancer phenotypes. Similar mechanism could activate metastasis genes as well.

Possible Homo sapiens genes, matched automatically to the figure's text: MITF, VHL, BCL2, IDH1, IDH2, PDGFRA, CTCF, VEGFA, CYTIP
